Organism: Homo sapiens

Complexes listed under this subunit:
1. [this subunit] x3 [PDB; PDB:5t3p]

Subunit: NUDT7